A lipid-related gene of Danio rerio (LIPID MAPS Proteome Database).

Similarity: Belongs to the short-chain dehydrogenases/reductases (SDR) family.
GO function: estradiol 17-beta-dehydrogenase activity (IEA)
GO process: estrogen biosynthetic process (IEA)
GO component: cytoplasm (IEA)
Domains: 17beta-dehydrogenase; Glucose/ribitol dehydrogenase; NAD(P)-binding domain; Short-chain dehydrogenase/reductase SDR; Short-chain dehydrogenase/reductase, conserved site

Together, these records describe rdh8a, retinol dehydrogenase 8a (Danio rerio).